A compound

## Properties
Formula: C7H15Cl2N2O2P. H2O
Exact mass: 278.0354
Mol weight: 279.10

This compound is Cyclophosphamide.
KEGG compound C06933
Also called: Cyclophosphamide hydrate

## Comment
Same as: D00287

## Cross-references
CAS: 6055-19-2
PubChem: 9150
